Selenocysteinyl-tRNA(Sec) biosynthesis in Ralstonia pickettii (strain 12J)

Class: Aminoacyl-tRNA biosynthesis

Sub-pathway: L-seryl-tRNA(Sec) from L-serine and tRNA(Sec)
Step 1 of 1: Serine--tRNA ligase, gene serS (Rpic_2551), UniProt B2U9Y5, EC 6.1.1.11
  tRNA(Ser) + L-serine + ATP = L-seryl-tRNA(Ser) + AMP + diphosphate + H(+) [RHEA:12292]
  tRNA(Sec) + L-serine + ATP = L-seryl-tRNA(Sec) + AMP + diphosphate + H(+) [RHEA:42580]
  Location: Cytoplasm
  Evidence for the pathway: by sequence model
